Malonyl-CoA biosynthesis in Streptococcus pyogenes serotype M5 (strain Manfredo)

Class: Lipid metabolism

Sub-pathway: malonyl-CoA from acetyl-CoA
Step 1 of 1: Acetyl-coenzyme A carboxylase carboxyl transferase subunit alpha, gene accA (SpyM50361), UniProt A2RCY0, EC 2.1.3.15
  N(6)-carboxybiotinyl-L-lysyl-[protein] + acetyl-CoA = N(6)-biotinyl-L-lysyl-[protein] + malonyl-CoA [RHEA:54728]
  Location: Cytoplasm
  Evidence for the pathway: by sequence model
Step 1 of 1: Acetyl-coenzyme A carboxylase carboxyl transferase subunit beta, gene accD (SpyM50360), UniProt A2RCX9, EC 2.1.3.15
  N(6)-carboxybiotinyl-L-lysyl-[protein] + acetyl-CoA = N(6)-biotinyl-L-lysyl-[protein] + malonyl-CoA [RHEA:54728]
  Cofactors: Zn(2+)
  Location: Cytoplasm
  Evidence for the pathway: by sequence model
